Hedgehog signaling pathway
Hedgehog Signaling and Truncated GLI1 in Cancer. Daniel Doheny, et al. Cells. 2020 Sep;9(9):2114. PMC7565963, F1

Overview of the hedgehog signaling pathway. Inactive signaling (left) occurs in the absence of HH ligand in which PTCH1 precludes SMO localization to the primary cilium, leading to GLI1 sequestration in the cytoplasm by SUFU. GLI proteins are then marked for processing, e.g., through PKA- or CK1-dependent phosphorylation, and processed into transcriptional repressors (GLI3R). Upon CDO/BOC-mediated binding of HH ligand to PTCH1 (right), SMO is derepressed and localizes to the primary cilium. A protein complex containing KIF7 and SUFU bound to GLI transcription factors is dynamically trafficked to the activated SMO. Active SMO promotes release of GLI proteins from SUFU, resulting in nuclear accumulation of GLI1/2 and activation of target genes.

Possible Homo sapiens genes, matched automatically to the figure's text: KIF7, SMO, SUFU, GLI1, PTCH1, GLI2, BOC
